MurAc(oyl-L-Ala-D-gamma-Glu-L-Lys-D-Ala-D-Ala)-diphospho- undecaprenol (cpd02948) in ModelSEED biochemistry

formula C86H140N7O21P2, charge -3, mass 1668.0; SMILES CC(=O)N[C@H]1[C@@H](OP(=O)([O-])OP(=O)([O-])OC/C=C(/C)CC/C=C(/C)CC/C=C(/C)CC/C=C(/C)CC/C=C(/C)CC/C=C(/C)CC/C=C(/C)CC/C=C(/C)CC/C=C(\C)CC/C=C(\C)CCC=C(C)C)O[C@H](CO)[C@@H](O)[C@@H]1O[C@H](C)C(=O)N[C@@H](C)C(=O)N[C@H](CCC(=O)N[C@@H](CCCC[NH3+])C(=O)N[C@H](C)C(=O)N[C@H](C)C(=O)[O-])C(=O)[O-]; InChIKey SULOOAFLXMQJSF-OGDYFQGPSA-K

Synonyms: Mur2Ac(oyl-L-Ala-gamma-D-Glu-L-Lys-D-Ala-D-Ala)-di-trans,octa-cis-undecaprenyl diphosphate; MurAc(oyl-L-Ala-D-gamma-Glu-L-Lys-D-Ala-D-Ala)-diphospho-undecaprenol; N-[(4R)-4-({N-[(2R)-2-{[(2R,3R,4R,5S,6R)-3-acetamido-5-hydroxy-6-(hydroxymethyl)-2-({[({[(2Z,6Z,10Z,14Z,18Z,22Z,26Z,30Z,34E,38E)-3,7,11,15,19,23,27,31,35,39,43-undecamethyltetratetraconta-2,6,10,14,18,22,26,30,34,38,42-undecaen-1-yl]oxy}phosphinato)oxy]phosphinato}oxy)tetrahydro-2H-pyran-4-yl]oxy}propanoyl]-L-alanyl}amino)-4-carboxylatobutanoyl]-6-azaniumyl-L-norleucyl-N-[(1R)-1-carboxylatoethyl]-D-alaninamide; Undecaprenyl-diphospho-N-acetylmuramoyl-L-alanyl-gamma-D-glutamyl-L- lysyl-D-alanyl-D-alanine; Undecaprenyl-diphospho-N-acetylmuramoyl-L-alanyl-gamma-D-glutamyl-L-lysyl-D-alanyl-D-alanine

KEGG C04851; ChEBI 60032; BiGG uaGgla

Formed in:
- Undecaprenylphosphate + UDPMurAc(oyl-L-Ala-D-gamma-Glu-L-Lys-D-Ala-D-Ala) <=> UMP + MurAc(oyl-L-Ala-D-gamma-Glu-L-Lys-D-Ala-D-Ala)-diphospho- undecaprenol (rxn03903, EC 2.7.8.13)
- UDPMurAc(oyl-L-Ala-D-gamma-Glu-L-Lys-D-Ala-D-Ala) + di-trans,poly-cis-Undecaprenyl phosphate <=> UMP + MurAc(oyl-L-Ala-D-gamma-Glu-L-Lys-D-Ala-D-Ala)-diphospho- undecaprenol (rxn39510)
Consumed in:
- UDP-N-acetylglucosamine + MurAc(oyl-L-Ala-D-gamma-Glu-L-Lys-D-Ala-D-Ala)-diphospho- undecaprenol <=> UDP + H+ + Undecaprenyl-diphospho-N-acetylmuramoyl-(N-acetylglucosamine)-L-alanyl-gamma-D-glutamyl-L-lysyl-D-alanyl-D-alanine (rxn03933, EC 2.4.1.227)